# fluoroacetaldehyde:NAD+ oxidoreductase
KEGG reaction R07156

## Equation
Fluoroacetaldehyde + NAD+ + H2O <=> Fluoroacetate + NADH + H+

## Compounds
- H2O (C00001, H2O)
- NAD+ (C00003, C21H28N7O14P2)
- NADH (C00004, C21H29N7O14P2)
- H+ (C00080, H)
- Fluoroacetate (C06108, C2H3FO2)
- Fluoroacetaldehyde (C15488, C2H3FO)

## Substrate-product pairs
- NAD+ / NADH (RC00001)
- Fluoroacetate / Fluoroacetaldehyde (RC00080)

## Enzymes
- fluoroacetaldehyde dehydrogenase (EC 1.2.1.69)

## Cross-references
- RHEA: 16680
